MNXR181081: alcohol dehydrogenase [NAD(P)+]

Reaction: NADH (MNXM10) + (3Z)-hexenal (MNXM734892) = hexan-1-ol (MNXM18358) + NAD(+) (MNXM8)
Not balanced or not checked.
Compounds:
- NADH (MNXM10; chebi:57945), C21H27N7O14P2, charge -2, SMILES NC(=O)C1=CN([C@@H]2O[C@H](COP(=O)([O-])OP(=O)([O-])OC[C@H]3O[C@@H](N4C=NC5=C4N=CN=C5N)[C@H](O)[C@@H]3O)[C@@H](O)[C@H]2O)C=CC1
- (3Z)-hexenal (MNXM734892; chebi:23292), C6H10O, charge 0, SMILES CC/C=C\CC=O
- hexan-1-ol (MNXM18358; chebi:87393), C6H14O, charge 0, SMILES CCCCCCO
- NAD(+) (MNXM8; chebi:57540), C21H26N7O14P2, charge -1, SMILES NC(=O)C1=CC=C[N+]([C@@H]2O[C@H](COP(=O)([O-])OP(=O)([O-])OC[C@H]3O[C@@H](N4C=NC5=C4N=CN=C5N)[C@H](O)[C@@H]3O)[C@@H](O)[C@H]2O)=C1
EC numbers: 1.1.1.71 (alcohol dehydrogenase [NAD(P)(+)])

The same reaction in each source database:
- ModelSEED rxn35745 (alcohol dehydrogenase [NAD(P)+]; ALCOHOL-DEHYDROGENASE-NADP+-RXN.c.metaexp.CIS-3-HEXENAL_HEXANOL-CMPD_NAD_NADH; alcohol dehydrogenase [NAD(P)]; alcohol:NAD(P)+ oxidoreductase; aldehyde reductase (NADPH/NADH); retinal reductase): NAD + hexanol = NADH + 3 H+ + 3-Hexenal
